yeast-GEM: N-glycan biosynthesis
Organism: Saccharomyces cerevisiae S288C
25 reactions and 33 genes.

- beta-D-mannosyldiacetylchitobiosyldiphosphodolichol + GDP-alpha-D-mannose + H+ -> alpha-D-mannosyl-beta-D-mannosyldiacetylchitobiosyldiphosphodolichol + GDP in the Golgi. alpha 1,2-mannosyltransferase (EC 2.4.1.-), encoded by KTR4 [YBR199W] or KTR3 [YBR205W] or KRE2 [YDR483W] or YUR1 [YJL139C] or KTR2 [YKR061W] or KTR5 [YNL029C] or KTR1 [YOR099W] or KTR6 [YPL053C]. PMID 14752117, 21623372, 8631921, 9020857. model.S(604,171) curated (PR #222)
- GDP-alpha-D-mannose + N,N'-diacetylchitobiosyldiphosphodolichol -> beta-D-mannosyldiacetylchitobiosyldiphosphodolichol + GDP + H+ in the cytoplasm. beta-1,4 mannosyltransferase (EC 2.4.1.142), encoded by ALG1 [YBR110W]. PMID 6368538. model.S(601,205) curated (PR #222)
- CTP + dolichol + H+ -> CDP + dolichyl phosphate in the cytoplasm. dolichol kinase (EC 2.7.1.108), encoded by SEC59 [YMR013C]. model.S(601,317) curated (PR #222)
- dolichyl phosphate [cytoplasm] + GDP-alpha-D-mannose [cytoplasm] -> dolichyl D-mannosyl phosphate [endoplasmic reticulum] + GDP [cytoplasm] + H+ [cytoplasm]. dolichyl-phosphate D-mannosyltransferase (EC 2.4.1.83), encoded by DPM1 [YPR183W]. model.S(601,318) curated (PR #222)
- dolichyl D-mannosyl phosphate -> dolichyl phosphate + mannan in the endoplasmic reticulum. dolichyl-phosphate-mannose--protein mannosyltransferase (EC 2.4.1.109), encoded by (PMT2 [YAL023C] and PMT1 [YDL095W]) or PMT5 [YDL093W] or PMT4 [YJR143C] or PMT3 [YOR321W]. model.S(602,319) curated (PR #222)
- dolichyl phosphate + UDP-N-acetyl-alpha-D-glucosamine <-> N-Acetyl-D-glucosaminyldiphosphodolichol + UMP in the endoplasmic reticulum. UDP-N-acetyl-D-glucosamine:dolichyl-phosphate N-acetyl-D-glucosamine phosphotransferase (EC 2.7.8.15), encoded by ALG7 [YBR243C]. added after new annotation (PR #142)
- UDP-N-acetyl-alpha-D-glucosamine + N-Acetyl-D-glucosaminyldiphosphodolichol <-> H+ + UDP + N,N'-Chitobiosyldiphosphodolichol in the endoplasmic reticulum. UDP-N-acetylglucosamine transferase subunit ALG14 (Asparagine-linked glycosylation protein 14) (EC 2.4.1.141), encoded by ALG14 [YBR070C] and ALG13 [YGL047W]. added after new annotation (PR #142)
- H+ + H2O + Dolichyl diphosphate <-> dolichyl phosphate + phosphate in the endoplasmic reticulum. Dolichyl-diphosphate phosphohydrolase (EC 3.6.1.43), encoded by CAX4 [YGR036C]. added after new annotation (PR #142) | model.S(602,3615) curated (PR #222)
- H+ + Dolichyl beta-D-glucosyl phosphate + G10599 <-> dolichyl phosphate + G00008 in the endoplasmic reticulum. dolichyl beta-D-glucosyl phosphate:D-Glc-alpha-(1->3)-D-Glc-alpha-(1->3)-D-Man-alpha-(1->2)-D-Man-alpha-(1->2)-D-Man-alpha-(1->3)-[D-Man-alpha-(1->2)-D-Man-alpha-(1->3)-[D-Man-alpha-(1->2)-D-Man-alpha-(1->6)]-D-Man-alpha-(1->6)]-D-Man-beta-(1->4)-D-GlcNAc-beta-(1->4)-D-GlcNAc-diphosphodolichol alpha-1,2-glucosyltransferase (EC 2.4.1.256), encoded by DIE2 [YGR227W]. added after new annotation (PR #142) | model.S(602,3618) curated (PR #222)
- dolichyl D-mannosyl phosphate + G10595 <-> dolichyl phosphate + G10596 in the endoplasmic reticulum. Alpha-1,2-mannosyltransferase ALG9 (EC 2.4.1.259) (EC 2.4.1.261) (Asparagine-linked glycosylation protein 9) (Dol-P-Man:Man(6)GlcNAc(2)-PP-Dol alpha-1,2-mannosyltransferase) (Dol-P-Man:Man(8)GlcNAc(2)-PP-Dol alpha-1,2-mannosyltransferase), encoded by ALG9 [YNL219C]. added after new annotation (PR #142) | model.S(602,3674) curated (PR #222)
- dolichyl D-mannosyl phosphate + G10597 <-> dolichyl phosphate + G00007 in the endoplasmic reticulum. Alpha-1,2-mannosyltransferase ALG9 (EC 2.4.1.259) (EC 2.4.1.261) (Asparagine-linked glycosylation protein 9) (Dol-P-Man:Man(6)GlcNAc(2)-PP-Dol alpha-1,2-mannosyltransferase) (Dol-P-Man:Man(8)GlcNAc(2)-PP-Dol alpha-1,2-mannosyltransferase), encoded by ALG9 [YNL219C]. added after new annotation (PR #142)
- dolichyl D-mannosyl phosphate + G10596 <-> dolichyl phosphate + G10597 in the endoplasmic reticulum. Dol-P-Man:Man(7)GlcNAc(2)-PP-Dol alpha-1,6-mannosyltransferase (EC 2.4.1.260) (Asparagine-linked glycosylation protein 12) (Dolichyl-P-Man:Man(7)GlcNAc(2)-PP-dolichyl-alpha-1,6-mannosyltransferase) (Extracellular mutant protein 39) (Mannosyltransferase ALG12), encoded by ALG12 [YNR030W]. added after new annotation (PR #142)
- H+ + Dolichyl beta-D-glucosyl phosphate + G00007 <-> dolichyl phosphate + G10598 in the endoplasmic reticulum. dolichyl beta-D-glucosyl phosphate:D-Man-alpha-(1->2)-D-Man-alpha-(1->2)-D-Man-alpha-(1->3)-[D-Man-alpha-(1->2)-D-Man-alpha-(1->3)-[D-Man-alpha-(1->2)-D-Man-alpha-(1->6)]-D-Man-alpha-(1->6)]-D-Man-beta-(1->4)-D-GlcNAc-beta-(1->4)-D-GlcNAc-diphosphodolichol alpha-1,3-glucosyltransferase (EC 2.4.1.267), encoded by ALG6 [YOR002W]. added after new annotation (PR #142) | model.S(602,3681) curated (PR #222)
- H+ + Dolichyl beta-D-glucosyl phosphate + G10598 <-> dolichyl phosphate + G10599 in the endoplasmic reticulum. dolichyl beta-D-glucosyl phosphate:D-Glc-alpha-(1->3)-D-Man-alpha-(1->2)-D-Man-alpha-(1->2)-D-Man-alpha-(1->3)-[D-Man-alpha-(1->2)-D-Man-alpha-(1->3)-[D-Man-alpha-(1->2)-D-Man-alpha-(1->6)]-D-Man-alpha-(1->6)]-D-Man-beta-(1->4)-D-GlcNAc-beta-(1->4)-D-GlcNAc-diphosphodolichol alpha-1,3-glucosyltransferase (EC 2.4.1.265), encoded by ALG8 [YOR067C]. added after new annotation (PR #142) | model.S(602,3682) curated (PR #222)
- dolichyl phosphate + UDP-D-glucose <-> 2 H+ + UDP + Dolichyl beta-D-glucosyl phosphate in the endoplasmic reticulum. UDPglucose:dolichyl-phosphate beta-D-glucosyltransferase (EC 2.4.1.117), encoded by ALG5 [YPL227C]. added after new annotation (PR #142) | MetaNetX ID curated (PR #220) | model.S(602,3689) curated (PR #222)
- H2O + G00009 <-> G00171 + D-glucose in the endoplasmic reticulum. Mannosyl-oligosaccharide glucosidase (EC 3.2.1.106) (Processing A-glucosidase I) (Glucosidase I), encoded by CWH41 [YGL027C]. added after new annotation (PR #142)
- H2O + G00171 <-> D-glucose + G00010 in the endoplasmic reticulum. Glucosidase 2 subunit alpha (EC 3.2.1.84) (Alpha-glucosidase II subunit alpha) (Glucosidase II subunit alpha) (Reversal of TOR2 lethality protein 2), encoded by ROT2 [YBR229C]. added after new annotation (PR #142)
- H2O + G00010 <-> D-glucose + G00011 in the endoplasmic reticulum. Glucosidase 2 subunit alpha (EC 3.2.1.84) (Alpha-glucosidase II subunit alpha) (Glucosidase II subunit alpha) (Reversal of TOR2 lethality protein 2), encoded by ROT2 [YBR229C]. added after new annotation (PR #142)
- 4 H2O + G00011 <-> G00012 + 4 D-mannose in the endoplasmic reticulum. Endoplasmic reticulum mannosyl-oligosaccharide 1,2-alpha-mannosidase (EC 3.2.1.113) (ER alpha-1,2-mannosidase) (Man(9)-alpha-mannosidase) (EC 3.2.1.-), encoded by MNS1 [YJR131W] or MNL2 [YLR057W]. added after new annotation (PR #142)
- H2O + G00011 <-> G10694 + D-mannose in the endoplasmic reticulum. alpha 1,2-mannosyloligosaccharide alpha-D-mannohydrolase (EC 3.2.1.113, 3.2.1.-), encoded by MNS1 [YJR131W] or MNL2 [YLR057W]. added after new annotation (PR #142)
- GDP-alpha-D-mannose + G10694 <-> H+ + GDP + G01813 in the endoplasmic reticulum. Initiation-specific alpha-1,6-mannosyltransferase (EC 2.4.1.232) (Outer chain elongation protein 1), encoded by OCH1 [YGL038C]. added after new annotation (PR #142)
- GDP-alpha-D-mannose + G00003 <-> H+ + GDP + G00004 in the endoplasmic reticulum. Alpha-1,3/1,6-mannosyltransferase ALG2 (EC 2.4.1.132) (EC 2.4.1.257) (Asparagine-linked glycosylation protein 2) (GDP-Man:Man(1)GlcNAc(2)-PP-Dol alpha-1,3-mannosyltransferase) (GDP-Man:Man(1)GlcNAc(2)-PP-dolichol mannosyltransferase) (GDP-Man:Man(2)GlcNAc(2)-PP-Dol alpha-1,6-mannosyltransferase), encoded by ALG2 [YGL065C]. added after new annotation (PR #142)
- GDP-alpha-D-mannose + G00004 <-> H+ + GDP + G00005 in the endoplasmic reticulum. GDP-D-mannose:D-Man-alpha-(1->3)-D-Man-beta-(1->4)-D-GlcNAc-beta-(1->4)-D-GlcNAc-diphosphodolichol alpha-6-mannosyltransferase (EC 2.4.1.132, 2.4.1.257), encoded by ALG2 [YGL065C]. added after new annotation (PR #142)
- 2 GDP-alpha-D-mannose + G00005 <-> 2 H+ + 2 GDP + G10526 in the endoplasmic reticulum. GDP-mannose:glycolipid 1,2-alpha-D-mannosyltransferase (EC 2.4.1.131), encoded by ALG11 [YNL048W]. added after new annotation (PR #142)
- 2 GDP-alpha-D-mannose + G10526 <-> 2 H+ + 2 GDP + G00006 in the endoplasmic reticulum. GDP-mannose:glycolipid 1,2-alpha-D-mannosyltransferase (EC 2.4.1.131), encoded by ALG11 [YNL048W]. added after new annotation (PR #142)

Genes: KTR4, KTR3, KRE2, YUR1, KTR2, KTR5, KTR1, KTR6, ALG1, SEC59, DPM1, PMT2, PMT1, PMT5, PMT4, PMT3, ALG14, ALG13, ROT2, ALG7, CWH41, OCH1, ALG2, CAX4, DIE2, MNS1, MNL2, ALG11, ALG9, ALG12, ALG6, ALG8, ALG5